Reaction: 3-oxo-all-cis-6,9,12,15,18-tetracosapentaenoyl-CoA (MNXM1102110) + CoA (MNXM727276) = acetyl-CoA (MNXM1104266) + (7Z,10Z,13Z,16Z)-docosatetraenoyl-CoA (MNXM1104760)
Not balanced or not checked.
Compounds:
- 3-oxo-all-cis-6,9,12,15,18-tetracosapentaenoyl-CoA (MNXM1102110; biggM:CE4820), C45H66N7O18P3S, charge -4, SMILES CC/C=C\C/C=C\C/C=C\C/C=C\C/C=C\CCCCCC(=O)CC(=O)SCCNC(=O)CCNC(=O)[C@H](O)C(C)(C)COP(=O)([O-])OP(=O)([O-])OC[C@@H]1O[C@H](N2C=NC3=C(N)N=CN=C32)[C@H](O)[C@@H]1OP(=O)([O-])[O-]
- CoA (MNXM727276; chebi:57287), C21H32N7O16P3S, charge -4, SMILES CC(C)(COP(=O)([O-])OP(=O)([O-])OC[C@H]1O[C@@H](N2C=NC3=C2N=CN=C3N)[C@H](O)[C@@H]1OP(=O)([O-])[O-])[C@@H](O)C(=O)NCCC(=O)NCCS
- acetyl-CoA (MNXM1104266; chebi:57288), C23H34N7O17P3S, charge -4, SMILES CC(=O)SCCNC(=O)CCNC(=O)[C@H](O)C(C)(C)COP(=O)([O-])OP(=O)([O-])OC[C@H]1O[C@@H](N2C=NC3=C2N=CN=C3N)[C@H](O)[C@@H]1OP(=O)([O-])[O-]
- (7Z,10Z,13Z,16Z)-docosatetraenoyl-CoA (MNXM1104760; chebi:73856), C43H66N7O17P3S, charge -4, SMILES CCCCC/C=C\C/C=C\C/C=C\C/C=C\CCCCCC(=O)SCCNC(=O)CCNC(=O)[C@H](O)C(C)(C)COP(=O)([O-])OP(=O)([O-])OC[C@H]1O[C@@H](N2C=NC3=C2N=CN=C3N)[C@H](O)[C@@H]1OP(=O)([O-])[O-]

The same reaction in each source database:
- BiGG: Acetyl-CoA + Adrenyl coenzyme A = Coenzyme A + 2 H+ + 3-oxo-all-cis-6,9,12,15,18-tetracosapentaenoyl-CoA

Names: Acetyl Coenzyme A C-Acyltransferase

Source identifiers: BiGG RE3158X
MetaNetX MNXR162493
